RHEA:85411: littorine synthase

Enzyme classification: EC 2.4.1.400, littorine synthase
Equation: (R)-3-phenyllactyl-beta-D-glucose + tropine = (R)-littorine + D-glucose
Left side:
- (R)-3-phenyllactyl-beta-D-glucose [(R)-3-phenyllactyl-β-D-glucose]: CHEBI:234340; formula C15H20O8, charge 0; SMILES O=C(O[C@@H]1O[C@H](CO)[C@@H](O)[C@H](O)[C@H]1O)[C@H](O)Cc1ccccc1
- tropine [tropinium]: CHEBI:57554; formula C8H16NO, charge 1; SMILES C[NH+]1[C@@H]2CC[C@H]1C[C@@H](O)C2
Right side:
- (R)-littorine [(R)-littorine(1+)]: CHEBI:234341; formula C17H24NO3, charge 1; SMILES C[NH+]1[C@@H]2CC[C@H]1C[C@@H](OC(=O)[C@H](O)Cc1ccccc1)C2
- D-glucose [D-glucopyranose]: CHEBI:4167; formula C6H12O6, charge 0; SMILES OC[C@H]1OC(O)[C@H](O)[C@@H](O)[C@@H]1O
Reaction SMILES (left to right): O=C(O[C@@H]1O[C@H](CO)[C@@H](O)[C@H](O)[C@H]1O)[C@H](O)CC1=CC=CC=C1.C[NH+]1[C@@H]2CC[C@H]1C[C@@H](O)C2>>C[NH+]1[C@@H]2CC[C@H]1C[C@@H](OC(=O)[C@H](O)CC1=CC=CC=C1)C2.OC[C@H]1OC(O)[C@H](O)[C@@H](O)[C@@H]1O
Status: approved, chemically balanced.
Cross-references: MetaCyc RXN-8254; KEGG R08432

Enzymes curated in Swiss-Prot (1 proteins, 1 organisms):
- Atropa belladonna (Belladonna) (Deadly nightshade): LS, Littorine synthase (A0A3B6XRA5; physiological direction left-to-right; experimental; PMID:31705812)

Literature: PMID:31705812
